Pathway figure: lncRNA PVT1: a novel oncogene in multiple cancers
Paper: lncRNA PVT1: a novel oncogene in multiple cancers. Ruiming Li, et al. Cell Mol Biol Lett. 2022;27:84. PMC9533616, F8
Text mining of the figure suggests these Homo sapiens genes: MEF2C, IGF1R, PAK3, GREM1, TSHR, PVT1, REN, PTBP1, TMBIM6, HNF1B, ATG7, SOX2, ELF4, BCL2, HK2, ERG
Text mining of the figure suggests these Mus musculus genes: Mef2c, Igf1r, Pak3, Grem1, Tshr, Pvt1, Ptbp1, Tmbim6, Hnf1b, Atg7, Sox2, Elf4, Bcl2, Mir497, Hk2, Erg

Caption: The role of PVT1 in the other systems. A PVT1 promotes the expression of MEF2C by targeting miR-190a-5p and miR-488-3p. B PVT1 can directly target miR-424. C PVT1 can directly target miR-200a. D PVT1 promotes the expression of GREM1 by targeting miR-128-3p. E PVT1 promotes PTBP1 by targeting miR-128-1-5p. F PVT1 promotes TMBIM6 by targeting miR-1301-3p. G PVT1 promotes HNF1B by targeting miR-1207-3p. H PVT1 promotes Atg7 and Beclin1 by targeting miR-186. I PVT1 promotes the expression of ELF4 by targeting miR-365 to regulate the expression of SOX2. J PVT1 represses its expression by recruiting EZH2 to the promoter region of TSHR. K PVT1 can directly target miR-30a. L PVT1 promotes the expression of PAK3 by targeting miR-423-5p. M PVT1 promotes the expression BCL2 by targeting miR-195. N PVT1 promotes the expression of HK2 by targeting miR-497. O PVT1 promotes the expression of ERG by targeting miR-183-5p. P PVT1 can directly target miR-484. Q PVT1 promotes the expression of the c-MET/PI3K/AKT signaling pathway by targeting miR-152, which leads to chemoresistance
